# Cemip
Organism: Mus musculus
Protein name: Cell migration-inducing and hyaluronan-binding protein

Receptors in cell-cell communication lists:
- Anxa1 (Annexin A1): listed by ConnectomeDB2025; inferred from the human pair; PMID 33473125
- Lrp1 (Prolow-density lipoprotein receptor-related protein 1): listed by ConnectomeDB2025; inferred from the human pair; PMID 36028175